pectin degradation locus of Dickeya chrysanthemi (PUL0035)
==========================================================

Experimentally studied polysaccharide utilization locus (dbCAN-PUL).
Substrate: pectin
Direction: degradation
Organism: Dickeya chrysanthemi
Genome: CP001655.1, 2247754-2253663
Loci: Dd1591_1966-Dd1591_1970
Evidence: enzyme activity assay, Assay of oligogalacturonide uptake in E. coli
PMID: 11555291
CAZyme families: PL2_2
Paper: Identification of TogMNAB, an ABC transporter which mediates the uptake of pectic oligomers in Erwinia chrysanthemi 3937. 11555291, Mol Microbiol. 2001 Sep;41(5):1113-23. doi: 10.1046/j.1365-2958.2001.02564.x.

The bacterium Erwinia chrysanthemi, which causes soft rot disease on various plants, is able to use pectin as a carbon source for growth. Knowledge of the critical step in pectin catabolism which allows the entry of pectic oligomers into the cells is scarce. We report here the first example of a transport system involved in the uptake of pectic oligomers. The TogMNAB transporter of E. chrysanthemi is a member of the ATP-binding cassette (ABC) superfamily. TogM and TogN are homologous to the inner membrane components, TogA exhibits the signature of ABC ATPases and TogB shows similarity with periplasmic ligand-binding proteins. The TogMNAB transporter is a new member of the carbohydrate uptake transporter-1 family (CUT1, TC no. 3.1.1), which is specialized in the transport of complex sugars. The four genes, togM, togN, togA and togB, are apparently co-transcribed in a large operon which also includes the pectate lyase gene pelW. The transcription of the tog operon is induced in the presence of pectic derivatives and is affected by catabolite repression. It is controlled by the KdgR repressor and the CRP activator. The TogMNAB system is able to provide Escherichia coli with the ability to transport oligogalacturonides. In E. chrysanthemi, the TogMNAB system seems to play a major role in switching on the induction of pectin catabolism. TogB also acts as a specific receptor for chemotaxis towards oligogalacturonides. The decreased capacity of maceration of a togM mutant indicates the importance of transport and/or attraction of oligogalacturonides for E. chrysanthemi pathogenicity.

Genes in order:

Dd1591_1966, 1-1293 (-): transporter, TC 3.A.1.1.11
Dd1591_1967, 1308-2435 (-): transporter, TC 3.A.1.1.11
Dd1591_1968, 2449-3351 (-): transporter, TC 3.A.1.1.11
Dd1591_1969, 3344-4234 (-): transporter, TC 3.A.1.1.11
Dd1591_1970, 4279-5910 (-): CAZyme, PL2_2